MNXR205256: reaction in the MetaNetX namespace

Reaction: 5-oxo-6E-12-epi-leukotriene B4 [side 1] = 5-oxo-6E-12-epi-leukotriene B4 [side 2]
Mass and charge balanced. Transport between compartments.
Compounds:
- 5-oxo-6E-12-epi-leukotriene B4 (MNXM162807; biggM:CE5349), C20H29O4, charge -1, SMILES CCCCCC=CC[C@@H](O)C=CC=CC=CC(=O)CCCC(=O)[O-]

The same reaction in each source database:
- VMH HMR_1187: 5-oxo-6E-12-epi-leukotriene B4 [cytosol] => 5-oxo-6E-12-epi-leukotriene B4 [mitochondrion]
- VMH HMR_1188: 5-oxo-6E-12-epi-leukotriene B4 [cytosol] => 5-oxo-6E-12-epi-leukotriene B4 [peroxisome]
- VMH HMR_1189: 5-oxo-6E-12-epi-leukotriene B4 [cytosol] => 5-oxo-6E-12-epi-leukotriene B4 [endoplasmic reticulum]
